# Orthobunyavirus envelopment polyprotein
KEGG ortholog K24572
Symbol: GP

[Pathways]
Virion - Lassa virus and SFTS virus (map03273)

[Functional classification]
KEGG Orthology (KO) > Brite Hierarchies > Viral protein families > Viral proteins
KEGG Orthology (KO) > Brite Hierarchies > Viral protein families > Viral fusion proteins
Viral proteins > -ssRNA viruses > Orthobunyavirus
Viral fusion proteins > Class II fusion proteins > Hantaviridae
Virus entry [br03220.html] > Viral entry protein - human receptor protein interactions

[References]
Lappin DF et al. Localization of Bunyamwera bunyavirus G1 glycoprotein to the Golgi requires association with G2 but not with NSm. J Gen Virol 75 ( Pt 12):3441-51 (1994) PMID:7996137
Lees JF et al. Nucleotide sequence of the Bunyamwera virus M RNA segment: conservation of structural features in the Bunyavirus glycoprotein gene product. Virology 148:1-14 (1986) PMID:3753629
